Candidate Homo sapiens genes, from OCR of the figure and alias matching: HMGA2, BCL2A1, HBB, PARP1, PLAU, JUN, LIN28A, SNCA, TGFB1, MT2A, FN1, SLC3A2, PTGS2, CCL2, KRT19, STAT1, CEBPA, SERPINE1, MUC1, FGA, SLC45A3, PSMB9

Caption: The union of active TF-miRNA regulatory pathway in CDDP resistance. Yellow nodes represent the known CDDP associated genes and red nodes represent the direct curated genes.
Paper: Decreased MicroRNA-26a expression causes cisplatin resistance in human non-small cell lung cancer. Yong Yang, et al. Cancer Biol Ther. 2016 May;17(5):515-525. PMC4910912, F1
Pathway figure: Union of active TF-miRNA regulatory pathway in CDDP resistance
